LRP3: pathway-derived functional interactions
Reactome functional interaction network. Organism: Homo sapiens.

- LRP3 is acted on by [catalysis] APH1B, MMP14, MMP15, NCSTN, PSEN1, PSEN2, PSENEN.